RUNDC3A-AS1 (Homo sapiens): relations recorded in Comparative Toxicogenomics Database

RUNDC3A-AS1 is affected by S-(1,2-dichlorovinyl)-L-cysteine [PMID 35811015]; aristolochic acid A [PMID 33212167]; lipopolysaccharide [PMID 35811015]; propofol [PMID 35238236].